Signaling by Nuclear Receptors

Organism: Homo sapiens
Source: Reactome R-HSA-9006931

Nuclear receptors (NRs) are ligand-activated transcription factors that bind to small lipid based molecules to regulate gene expression and other cellular process. This family includes receptors for steroid hormones and derivatives (such as estrogen, progesterone, glucocorticoids, Vitamin D, oxysterols and bile acids, among others) as well as receptors for retinoic acids, thyroid hormones and fatty acids and their derivatives. These ligands are able to diffuse directly through cellular membranes as a result of their lipophilic nature (reviewed in Beato et al, 1996; Holzer et al, 2017).
The 48 human nuclear receptors share a conserved modular structure that consists of a sequence specific DNA-binding domain and a ligand-binding domain, in addition to various other protein-protein interaction domains. Upon interaction with ligand, NRs bind to the regulatory regions of target genes as homo- or heterodimers, or more rarely, as monomers. At the promoter, NRs interact with other activators and repressors to regulate gene expression (reviewed Beato et al, 1996; Simons et al, 2014; Hah and Kraus, 2010).
A number of nuclear receptors are cytoplasmic in the absence of ligand and exist as part of a heat shock protein complex that regulates their cellular location, protein stability, competency to bind steroid hormones and transcriptional activity (Echeverria and Picard, 2010). Ligand-binding to these receptors promotes dimerization and nuclear translocation. Other nuclear receptors are contstitutively nuclear and their chromatin-modifying activities are regulated by ligand binding (reviewed in Beato et al, 1996).
In addition to the classic transcriptional response, NRs also have a role in rapid, non-nuclear signaling originating from receptors localized at the plasma membrane. Ligand-binding to these receptors intitiates downstream phospholipase- and kinase-based signaling cascades (reviewed in Schwartz et al, 2016; Levin and Hammes, 2016).
Signaling by estrogen, liver X and retinoic acid receptors are currently described here.
Evidence (PubMed): 27288742, 27729652, 8733009, 23810978, 24284822, 20006655, 28527568

Part of: Signaling Pathways
Child pathways:
- ESR-mediated signaling
- LXR-mediated signaling
- Signaling by Retinoic Acid

Genes (sub-pathways included) (269): ABCA1, ABCG1, ABCG5, ABCG8, ADH1A, ADH1C, ADH4, AGO1, AGO2, AGO3, AGO4, AKR1C3, AKT1, AKT2, AKT3, ALDH1A1, ALDH1A2, ALDH1A3, ALDH8A1, ANGPTL3, APOC1, APOC2, APOC4, APOD, APOE, AREG, ARL4C, ATF2, AXIN1, BCL2, BTC, CALM1, CARM1, CAV1, CAV2, CBFB, CCND1, CCNT1, CDK9, CDKN1B, CETP, CHD1, CITED1, CRABP1, CRABP2, CREB1, CREBBP, CTSD, CXCL12, CXXC5, CYP26A1, CYP26B1, CYP26C1, DDX5, DHRS3, DHRS4, DHRS9, DLAT, DLD, EBAG9, EEPD1, EGF, EGFR, ELK1, EP300, EPGN, ERBB4, EREG, ESR1, ESR2, FABP5, FABP6, FASN, FKBP4, FKBP5, FOS, FOSB, FOXA1, FOXO3, GATA3, GNAI1, GNAI2, GNAI3, GNAT3, GNB1, GNB2, GNB3, GNB4, GNB5, GNG10, GNG11, GNG12, GNG13, GNG2, GNG3, GNG4, GNG5, GNG7, GNG8, GNGT1, GNGT2, GPAM, GPS2, GREB1, GTF2A1, GTF2A2, GTF2F1, GTF2F2, H2AB1, H2AC14, H2AC18, H2AC20, H2AC4, H2AC6, H2AC7, H2AJ, H2AX, H2AZ2, H2BC1, H2BC11, H2BC12, H2BC12L, H2BC13, H2BC14, H2BC15, H2BC17, H2BC21, H2BC26, H2BC3, H2BC4, H2BC5, H2BC9, H3-3A, H3C1, H3C15, H4C1, HBEGF, HDAC1, HDAC3, HRAS, HSP90AA1, HSP90AB1, IGF1R, JUN, JUND, KANK1, KAT2B, KAT5, KCTD6, KDM1A, KDM1B, KDM3A, KDM4A, KDM4B, KPNA2, KRAS, MAPK1, MAPK3, MED1, MIR144, MIR26A1, MIR26A2, MIR26B, MIR33A, MIR33B, MIR613, MMP2, MMP3, MMP7, MMP9, MOV10, MYB, MYC, MYLIP, NCOA1, NCOA2, NCOA3, NCOR1, NCOR2, NOS3, NR1H2, NR1H3, NR5A2, NRAS, NRIP1, PCK1, PDHA1, PDHA2, PDHB, PDHX, PDK1, PDK2, PDK3, PDK4, PDPK1, PGR, PIK3CA, PIK3R1, PIK3R2, PIK3R3, PLIN1, PLTP, POLR2A, POLR2B, POLR2C, POLR2D, POLR2E, POLR2F, POLR2G, POLR2H, POLR2I, POLR2J, POLR2K, POLR2L, POU2F1, PPARD, PPID, PPP5C, PRKCZ, PRMT1, PTGES3, PTK2, RAD21, RARA, RARB, RARG, RDH10, RDH11, RDH13, RDH14, RDH16, RDH5, RUNX1, RXRA, RXRB, RXRG, S1PR3, SCD, SDR16C5, SHC1, SMC1A, SMC3, SP1, SPHK1, SRC, SREBF1, SRF, STAG1, STAG2, STRN, TBL1X, TBL1XR1, TBP, TFF1, TFF3, TGFA, TLE3, TNRC6A, TNRC6B, TNRC6C, UGT1A3, UHMK1, USF1, USF2, XPO1, YY1, ZDHHC21, ZDHHC7, ZNF217